Organism: Homo sapiens
Type: enzyme
Location: Cell membrane; Cytoplasm
General function: Involved in binding
Specific function: Functions as an activator of NOX1, a superoxide- producing NADPH oxidase. Functions in the production of reactive oxygen species (ROS) which participate in a variety of biological processes including host defense, hormone biosynthesis, oxygen sensing and signal transduction. May also activate CYBB/gp91phox and NOX3
Domains: SH3_1 (PF00018), PB1 (PF00564)

Associated metabolites:
NADPH; Hydrogen peroxide

Gene Ontology:
Function: binding

References:
PMID 15489334, PMID 15164053, PMID 12716910, PMID 17913709, PMID 15824103, PMID 15181005, PMID 14617635, PMID 16636067, PMID 9610721, PMID 12657628, PMID 17602954, PMID 14978110, PMID 16762923, PMID 16507994, PMID 17126813

Protein: NADPH oxidase activator 1 (gene NOXA1, UniProt Q86UR1, HMDBP08896, locus 9q34.3); also called Antigen NY-CO-31, NCF2-like protein, NOX activator 1, P67phox-like factor, p51-nox